Drug group: Budiodarone
KEGG drug group DG01384

Members
  D09590  Budiodarone (USAN/INN)
  D09591  Budiodarone tartrate (USAN)
